MNXR118117: taxoid 2alpha-hydroxylase

Reaction: taxusin + a reduced flavin + O2 = an oxidized flavin + 2alpha-hydroxytaxusin + H2O
Not balanced or not checked.
Compounds:
- taxusin (MNXM5939; chebi:63664), C28H40O8, charge 0, SMILES C=C1[C@@H](OC(C)=O)CC[C@]2(C)[C@@H]1C[C@@H]1C[C@H](OC(C)=O)C(C)=C([C@@H](OC(C)=O)[C@@H]2OC(C)=O)C1(C)C
- a reduced flavin (MNXM728238; chebi:62787), C12H11N4O2*, charge 0, SMILES [*]N1C2=CC(C)=C(C)C=C2NC2=C1NC(=O)NC2=O
- O2 (MNXM735438; chebi:15379), O2, charge 0, SMILES O=O
- an oxidized flavin (MNXM729100; chebi:60531), C12H8N4O2*, charge -1, SMILES [*]N1C2=CC(C)=C(C)C=C2N=C2C(=O)[N-]C(=O)N=C21
- 2alpha-hydroxytaxusin (MNXM97388; chebi:190505), C28H40O9, charge 0, SMILES C=C1[C@@H](OC(C)=O)CC[C@@]2(C)[C@@H](OC(C)=O)[C@H](OC(C)=O)C3=C(C)[C@@H](OC(C)=O)C[C@@H]([C@@H](O)[C@H]12)C3(C)C
- H2O (WATER; mnx:WATER), H2O, charge 0, SMILES [H]O[H]
EC numbers: 1.14.14.183 (taxoid 2alpha-hydroxylase)

The same reaction in each source database:
- MetaCyc RXN-13486: taxusin + a reduced [NADPH-hemoprotein reductase] + dioxygen => 2alpha-hydroxytaxusin + an oxidized [NADPH-hemoprotein reductase] + H2O
